Organism: Arabidopsis thaliana

Ligands in cell-cell communication lists:
- BG5 (Probable glucan endo-1,3-beta-glucosidase BG5): listed by PlantPhoneDB; from interactome2.0
- LIP1 (Triacylglycerol lipase 1): listed by PlantPhoneDB; from interactome2.0
- MC9: listed by PlantPhoneDB; from BIOGRID
- SYP61 (Syntaxin-61): listed by PlantPhoneDB; from STRING; from interactome2.0
- XTH10 (Probable xyloglucan endotransglucosylase/hydrolase protein 10): listed by PlantPhoneDB; from interactome2.0

Receptor: VAMP721
Protein name: Vesicle-associated membrane protein 721